MNXR204344: reaction in the MetaNetX namespace

Reaction: tetradecanoyl-CoA (MNXM1104283) + (S)-carnitine (MNXM1105736) = CoA (MNXM727276) + O-tetradecanoyl-(R)-carnitine (MNXM83844)
Mass and charge balanced.

The same reaction in each source database:
- VMH C140CPT1: L-Carnitine + Tetradecanoyl-CoA (n-C14:0CoA) => Coenzyme A + tetradecanoyl carnitine
- VMH HMR_2608: Coenzyme A + Tetradecanoylcarnitine => L-Carnitine + Tetradecanoyl-CoA (n-C14:0CoA)
- VMH HMR_2610: Coenzyme A + Tetradecanoylcarnitine => L-Carnitine + Tetradecanoyl-CoA (n-C14:0CoA)
- VMH HMR_2792: Coenzyme A + Tetradecanoylcarnitine => L-Carnitine + Tetradecanoyl-CoA (n-C14:0CoA)
- VMH TTDCPT2: Coenzyme A + tetradecanoyl carnitine => L-Carnitine + Tetradecanoyl-CoA (n-C14:0CoA)
